Crown Compounds
Equus caballus, Comparative Toxicogenomics Database, MeSH D047248

Crown Compounds analog results in decreased activity of protein:
- BCHE (PMID 29457667)
